Curated chemical-gene interactions, Comparative Toxicogenomics Database
Organism: organism not stated

Interactions in context:
- the compound binds to and results in increased activity of NISCH protein (PMID 16595736)

Compound: Rilmenidine (MeSH D000077769)
